HIV mediated PI3K/Akt activation in antigen presenting cells leads to PD-1 ligand upregulation and suppression of HIV specific CD8 T-cells
HIV mediated PI3K/Akt activation in antigen presenting cells leads to PD-1 ligand upregulation and suppression of HIV specific CD8 T-cells. Karuppiah Muthumani, et al. J Immunol. ;187(6):2932-2943. PMC3197696, F9

. Schematic of the signaling pathway depicting possible sites of action by PD-1/PD-L1.

Candidate Homo sapiens genes, from OCR of the figure and alias matching: PDCD1, CD274, IL12B, IL2, IFNG, IL10, IL12A
